Fibrinolytic zinc metalloproteinase (UniProt P86051, HMDBP13520)

Organism: Ganoderma lucidum
EC: 3.4.24.-
Specific function: Hydrolyzes alpha and beta chains of human fibrinogen and human fibrin. No activity against the gamma chain of human fibrinogen, human thrombin, bovine serum albumin, ovalbumin and hemoglobin. Has anticoagulant activity on human plasma and protects mice against death due from experimentally induced platelet thromboembolism with an ED(50) of 40 ug/kg.

Associated metabolites:
Fibrin

Gene Ontology:
Cellular component: extracellular region
Molecular function: metal ion binding; metallopeptidase activity